Fer1l6 (MGI:MGI:3645398)
Organism: Mus musculus
Type: Gene Ontology causal activity model

Annotated activities:
- mFER1L6 acts causally upstream of or within response to bacterium [expression pattern: PMID 23012479]
- mFER1L6 has no recorded molecular function [no data found: GO_REF:0000015]
Other statements:
- mFER1L6 has no recorded location [no data found: GO_REF:0000015]